Transcription factor: ING2 (inhibitor of growth family member 2)
Species: Homo sapiens
Database: OmniPath curated transcription factor targets

Targets, with the resources that list them (3):
- BCL2 (BCL2 apoptosis regulator): TRRUST; PMID 15748897
- MMP13 (matrix metallopeptidase 13): TRRUST; PMID 19437536
- TMEM71 (transmembrane protein 71): TRRUST; PMID 20676127
